Reaction: NAD+ + L-Arabitol <-> NADH + H+ + L-Xylulose (SABIO-RK)

Trichoderma reesei: L-arabinitol 4-dehydrogenase (EC 1.1.1.12), lad1 (Q96V44). Source: The metabolic role and evolution of L-arabinitol 4-dehydrogenase of Hypocrea jecorina (PMID 15128296).
  L-Arabitol + NAD+ => L-Xylulose + H+ + NADH; rate law Michaelis-Menten; recombinant; pH 8.6, 25 °C; kcat/Km(L-Arabitol) 201.6 ± 52.83 M^-1 s^-1, Km(L-Arabitol) 0.0045 ± 0.001 M, concentration(L-Arabitol) 0.01 to 0.1 M, kcat 0.8546 ± 0.0361 s^-1, concentration(NAD+) 0.00025 M, Vmax 2.13e-07 ± 9e-09 mol s^-1 g^-1